EC 2.1.1.262: squalene methyltransferase

Reaction catalysed:
- squalene + 2 S-adenosyl-L-methionine = 3,22-dimethyl-1,2,23,24-tetradehydro-2,3,22,23-tetrahydrosqualene + 2 S-adenosyl-L-homocysteine + 2 H(+)
Comments:
- Two isoforms differing in their specificity were isolated from the green alga Botryococcus braunii BOT22.
- TMT-1 gave more of the dimethylated form whereas TMT2 gave more of the monomethylated form.
Class: Transferases (EC 2.-.-.-) > Transferring one-carbon groups (EC 2.1.-.-) > Methyltransferases (EC 2.1.1.-)
Rhea reactions: squalene + 2 S-adenosyl-L-methionine = 3,22-dimethyl-1,2,23,24-tetradehydro-2,3,22,23-tetrahydrosqualene + 2 S-adenosyl-L-homocysteine + 2 H(+) (RHEA:34643)

Swiss-Prot proteins (2 in 1 organisms):
- Botryococcus braunii (Green alga): TMT-1 (H2E7T5), TMT-2 (H2E7T6)
